# Gluconeogenesis

Organism: Bacteria and Archaea
Source: COG database 2024

Orthologous groups:
- Fbp: Fructose-1,6-bisphosphatase (COG0158; category carbohydrate transport and metabolism; PDB 1BK4)
- SuhB: Archaeal fructose-1,6-bisphosphatase or related enzyme, inositol monophosphatase family (COG0483; category carbohydrate transport and metabolism; PDB 1AWB)
- PpsA: Phosphoenolpyruvate synthase/pyruvate phosphate dikinase (COG0574; category carbohydrate transport and metabolism; PDB 5HV6)
- PepCK: Phosphoenolpyruvate carboxykinase, GTP-dependent (COG1274; category energy production and conversion; PDB 4R43)
- PckA: Phosphoenolpyruvate carboxykinase, ATP-dependent (COG1866; category energy production and conversion; PDB 1AQ2)
- FbpC: Fructose-1,6-bisphosphatase (COG3855; category carbohydrate transport and metabolism)
